Organism: Rattus norvegicus
Source: CORUM
Cell line: INS-1E cells
Purification: electrophoretic mobility supershift assay
Reference: PMID 16556731

Subunits (2):
- Nfkb1 (nuclear factor kappa B subunit 1): Nuclear factor NF-kappa-B p50 subunit
- Rela (RELA proto-oncogene, NF-kB subunit): Protein Rela

Complex: p50-p65 Nf(kappa)B complex, Il-1-beta induced
The results suggest that in INS-1E (beta cell line) cells the cytokines IL-1-beta or TNF-alpha induce a complex preferentially constituted by p65 homodimers, with a minor contribution by the p65/p50 heterodimer. The results further show that cytokine induced NF(kappa)B activation in insulin-producing cells is more intense and sustained than in fibroblasts.
Functions: positive regulation of transcription, DNA-templated; DNA binding; I-kappaB kinase/NF-kappaB signaling
Disease: In pancreatic beta cells the cytokine induced p65-p50 Nf(kappa)B complex is involved in Diabetes mellitus, type I.
